trans-2-C16-CoA (cpd16834) in ModelSEED biochemistry

Formed in:
- trans-3-C16-CoA <=> trans-2-C16-CoA (rxn12885)
- O2 + Palmitoyl-CoA <=> H2O2 + trans-2-C16-CoA (rxn13063)
- NADPH + H+ + trans-2,4-C16-CoA <=> NADP + trans-2-C16-CoA (rxn13090)
- 3-hydroxy-C16-CoA <=> trans-2-C16-CoA (rxn13164)
Consumed in:
- H2O + trans-2-C16-CoA <=> 3-hydroxy-C16-CoA (rxn12958)
- NADPH + H+ + trans-2-C16-CoA <=> NADP + Palmitoyl-CoA (rxn13100)